MNXR184186: DNA-3-methyladenine glycosylase II

Reaction: Alkylated-DNAs (MNXM491197) + H2O (WATER) = DNA-containing-abasic-Sites (MNXM738921) + an alkylated nucleobase (MNXM97903)
Not balanced or not checked.
EC numbers: 3.2.2.21 (DNA-3-methyladenine glycosylase II)

The same reaction in each source database:
- ModelSEED rxn41681: H2O + Alkylated-DNAs = Alkylated-Bases + DNA-containing-abasic-Sites
